Data on one enzyme class from the literature (BRENDA) (part 5 of 9)
Reaction: hydrolysis of (1->3)-beta-D-glucosidic linkages in (1->3)-beta-D-glucans
Substrates and products in Nicotiana tabacum: laminarin + H2O -> D-glucose + ? [Shinshi 1983]; beta-glucan + H2O -> ? (from yeast) [Kato 1973]; laminarin + H2O -> D-glucose + ? (release of laminaritetraose, laminaritriose, laminaribiose and glucose) [Kato 1973]; laminarin + H2O -> ? [Riviere 2008]
Activators (+) in Nicotiana tabacum: PR-1 silencing specifically increases beta-(1-3)-glucanase activity, suggesting a role for acidic PR-1 in the negative regulation of beta-(1-3)-glucanase activity [Riviere 2008]
Inhibitors (-) in Nicotiana tabacum: AgNO3 (inhibition at 1 mM) [Kato 1973]; Cu2+ (inhibition at 1 mM) [Kato 1973]; Hg2+ (inhibition at 1 mM) [Kato 1973]
Specific activity in Nicotiana tabacum: 67.33 µmol/min/mg [Kato 1973]
Localisation in Nicotiana tabacum: intracellular [Shinshi 1983, Kato 1973]
Source tissue in Nicotiana tabacum: cell culture (increasing activity with increasing culture age, maximum concentration reached at 7th day) [Shinshi 1983]; leaf (low concentration) [Shinshi 1983]; cell culture [Kato 1973]
Post-translational modification in Nicotiana tabacum: glycoprotein (contains two arabinose residues per molecule) [Shinshi 1983]; glycoprotein (6.7% carbohydate content) [Kato 1973]
Subunits in Nicotiana tabacum: monomer (1 * 32000-33000, SDS-PAGE, sedimentation equilibrium) [Shinshi 1983]
Molecular weight in Nicotiana tabacum: 32000-33000 Da (SDS-PAGE, sedimentation equilibrium) [Shinshi 1983]
pH optimum in Nicotiana tabacum: 5 [Kato 1973]
Thermal stability in Nicotiana tabacum: 40 °C (stable below) [Kato 1973]
Cloning in Nicotiana tabacum: expression in Pichia pastoris [Riviere 2008]
Purification in Nicotiana tabacum: to homogeneity [Shinshi 1983]; to homogeneity, 3step chromatography [Kato 1973]
Substrates and products in Acetivibrio thermocellus: laminarin + H2O -> D-glucose + ? [Schwarz 1985]; barley beta-glucan + H2O -> ? [Fuchs 2003]; laminarin + H2O -> ? (13% of activity compared to barley beta-glucan) [Fuchs 2003]; lichenan + H2O -> ? (90% of activity compared to barley beta-glucan) [Fuchs 2003]
Inhibitors (-) in Acetivibrio thermocellus: Cu2+ (1-5 mM, strong) [Fuchs 2003]; Fe2+ (1-5 mM, strong) [Fuchs 2003]; Hg2+ (1-5 mM, strong) [Fuchs 2003]; not inhibitory: dithiothreitol, EDTA, ethanol up to 10%, SDS up to 20 mM, NaCl up to 50 mM [Fuchs 2003]; Zn2+ (1-5 mM, strong) [Fuchs 2003]
Specific activity in Acetivibrio thermocellus: 340 µmol/min/mg (substrate laminarin, pH 6.0, 60°C) [Fuchs 2003]; 2680 µmol/min/mg (substrate barley beta-glucan, pH 6.0, 60°C) [Fuchs 2003]
Localisation in Acetivibrio thermocellus: cell surface [Fuchs 2003]
Subunits in Acetivibrio thermocellus: x * 148000, deduced from gene sequence, x * 125000, SDS-PAGE [Fuchs 2003]
Molecular weight in Acetivibrio thermocellus: 125000 Da (x * 148000, deduced from gene sequence, x * 125000, SDS-PAGE) [Fuchs 2003]; 148000 Da (x * 148000, deduced from gene sequence, x * 125000, SDS-PAGE) [Fuchs 2003]
pH optimum in Acetivibrio thermocellus: 6 [Fuchs 2003]
Temperature optimum in Acetivibrio thermocellus: 70 °C [Fuchs 2003]
Thermal stability in Acetivibrio thermocellus: 65 °C (2 h, stable) [Fuchs 2003]; 70 °C (10 min, 50% residual activity) [Fuchs 2003]
Cloning in Acetivibrio thermocellus: expression in Escherichia coli [Schwarz 1985]
Natural substrates and products in Bacillus sp. (in: Bacteria): cell wall glucan + H2O -> reducing sugar + ? (from fungi) [Horikoshi 1973]
Substrates and products in Bacillus sp. (in: Bacteria): 3-O-beta-D-Glc-D-Glc-D-Glc-D-Glc + H2O -> ? (end-products are laminaritriose, laminaribiose and glucose, exhibits weak glucosyltransferase activity) [Nogi 1990]; 3-O-beta-D-Glc-D-Glc-D-Glc-D-Glc + H2O -> ? (laminaritetraose) [Nogi 1990, Horikoshi 1973]; laminarin + H2O -> D-glucose + ? (major products are glucose, laminaribiose, laminaritriose, laminaritetraose and higher liminarioligosaccharides) [Nogi 1990]; 3-O-beta-D-Glc-D-Glc-D-Glc-D-Glc + H2O -> ? (release of laminaritriose and glucose) [Horikoshi 1973]; laminarin + H2O -> D-glucose + ? (specifically hydrolyzes (1-3)-beta-glycosidic linkages, predominant products are laminaribiose and laminaritriose, minor amounts of glucose and higher oligosaccharides) [Horikoshi 1973]
Specific activity in Bacillus sp. (in: Bacteria): 369.6 µmol/min/mg [Nogi 1990]; 15 µmol/min/mg [Horikoshi 1973]
Localisation in Bacillus sp. (in: Bacteria): extracellular [Nogi 1990, Horikoshi 1973]
Source tissue in Bacillus sp. (in: Bacteria): culture filtrate [Nogi 1990, Horikoshi 1973]
Molecular weight in Bacillus sp. (in: Bacteria): 35000 Da (SDS-PAGE) [Nogi 1990]; 40000 Da (SDS-PAGE) [Horikoshi 1973]
pH optimum in Bacillus sp. (in: Bacteria): 9-10 [Nogi 1990]; 7-8 [Horikoshi 1973]
Temperature optimum in Bacillus sp. (in: Bacteria): 60-65 °C [Nogi 1990]; 65 °C [Horikoshi 1973]
Temperature range in Bacillus sp. (in: Bacteria): 30-60 °C [Horikoshi 1973]
pH stability in Bacillus sp. (in: Bacteria): 7-8 (most stable within) [Nogi 1990]; 7 (most stable) [Horikoshi 1973]
Thermal stability in Bacillus sp. (in: Bacteria): 75 °C (50% activity retained) [Nogi 1990]
Purification in Bacillus sp. (in: Bacteria): to homogeneity, 3step chromatography [Nogi 1990, Horikoshi 1973]
Substrates and products in Aspergillus versicolor: beta-glucan + H2O -> ? (from yeast) [Jirku 1980]; beta-glucan + H2O -> ? (beta-glucanases I and II differ in substrate affinity according to the degree of its polymerization, complete degradation of yeast glucan is determined by synergistic activities of more than one beta-glucanase) [Jirku 1980]; laminarin + H2O -> D-glucose + ? [Jirku 1980]
Inhibitors (-) in Aspergillus versicolor: 4-chloromercuribenzoate (45% inhibition at 1 mM) [Jirku 1980]; Ca2+ (45% inhibition at 1 mM) [Jirku 1980]; Cu2+ (strong inhibition at 1 mM) [Jirku 1980]; EDTA (40% inhibition at 1 mM) [Jirku 1980]; hexadecyltrimethylammonium bromide (50% inhibition at 1 mM) [Jirku 1980]; Hg2+ (marked inhibition at 1 mM) [Jirku 1980]; Mg2+ (slight inhibition at 1 mM) [Jirku 1980]; Mn2+ (complete inhibition at 1 mM) [Jirku 1980]; SDS (complete inhibition at 1 mM) [Jirku 1980]; Sodium 7-deoxycholate (55% inhibition at 1 mM) [Jirku 1980]; Zn2+ (complete inhibition at 1 mM) [Jirku 1980]
Ki in Aspergillus versicolor: 1 mM for hexadecyltrimethylammonium bromide [Jirku 1980]
Specific activity in Aspergillus versicolor: 1750 µmol/min/mg [Jirku 1980]
Localisation in Aspergillus versicolor: extracellular [Jirku 1980]
Source tissue in Aspergillus versicolor: culture filtrate [Jirku 1980]
pH optimum in Aspergillus versicolor: 7 [Jirku 1980]
Temperature optimum in Aspergillus versicolor: 30 °C [Jirku 1980]
Purification in Aspergillus versicolor: to homogene¡ty, affinity chromatography [Jirku 1980]
Natural substrates and products in Anadara broughtonii: laminarin + H2O -> ? [Li 2019]
Substrates and products in Anadara broughtonii: barley beta-glucan + H2O -> ? (40.18% activity compared to laminarin) [Li 2019]; laminarin + H2O -> ? (best substrate, the enzyme shows an endo-type cleavage mode and hydrolyzes laminarin into glucoses, disaccharides, trioligosaccharides, and tetraoligosaccharides) [Li 2019]; the enzyme exerts relatively high specific activity toward the glucans comprising beta-1,3-glycosidic bond, such as laminarin, pachyman, and barley beta-glucan, with relative activity of 100%, 78.86%, and 40.18%, respectively. Low activity with zymosan A, carboxymethylcellulose-Na, and agarose [Li 2019]; pachyman + H2O -> ? (78.86% ctivity compared to laminarin) [Li 2019]
Metals and ions in Anadara broughtonii: Mn2+ (activates 27% at 2 mM) [Li 2019]
Inhibitors (-) in Anadara broughtonii: Ba2+ (40-50% inhibition at 2 mM) [Li 2019]; Cu2+ (40-50% inhibition at 2 mM) [Li 2019]; Zn2+ (40-50% inhibition at 2 mM) [Li 2019]
Specific activity in Anadara broughtonii: 90.01 µmol/min/mg (purified native enzyme, substrate laminarin, pH 6.0, 40°C) [Li 2019]
Function in Anadara broughtonii: physiological function (the enzyme exhibits immune stimulating effects via significantly increasing the phagocytic activity of macrophages and inducing the release of nitric oxide, tumor necrosis factor alpha, and interleukin-6 in RAW264.7 cells, overview) [Li 2019]
Source tissue in Anadara broughtonii: mantle [Li 2019]
Post-translational modification in Anadara broughtonii: glycoprotein (the enzyme comprises 23.65% carbohydrate content with O-linked glycan, no cleavage by PNGase F) [Li 2019]
Subunits in Anadara broughtonii: x * 51030, mass spectrometry, x * 40890, sequence calculation [Li 2019]; secondary structure analysis: alpha-helix comprising 55.6% of the structure, beta-sheet 22.4%, and random coil structures 22.0%. The total content of alpha-helix and beta-sheet accounts for more than 75.0% of the secondary structure, amino acid sequence comparisons [Li 2019]
pH optimum in Anadara broughtonii: 6 [Li 2019]
pH range in Anadara broughtonii: 3-9 (activity range, profile overview) [Li 2019]
Temperature optimum in Anadara broughtonii: 40 °C [Li 2019]
Temperature range in Anadara broughtonii: 30-55 °C (50% of maximal activity at 30°C and 50°C, maximal activity at 40°C, no activity at 55°C, profile overview) [Li 2019]
Thermal stability in Anadara broughtonii: 40 °C (purified native enzyme, 30 min, completely stable) [Li 2019]
Purification in Anadara broughtonii: native enzyme from mantle by ammonium sulfate fractionation, dialysis, anion exchange chromatography, hydrophobic interaction chromatography, gel filtration, and dialysis, to homogeneity [Li 2019]
Substrates and products in Penicillium italicum: beta-glucan + H2O -> ? (low activity) [Sanchez 1982]; laminarin + H2O -> D-glucose + ? (end-products are laminaritriose, laminaribiose and glucose) [Sanchez 1982]; pustulan + H2O -> ? (beta-1,6-glucan, low activity) [Sanchez 1982]
Inhibitors (-) in Penicillium italicum: GSSG (slight inhibition at 1 mM) [Sanchez 1982]; Hg2+ (marked inhibition at 1 mM) [Sanchez 1982]; iodoacetamide (slight inhibition) [Sanchez 1982]; N-ethylmaleimide (slight inhibition at 1 mM) [Sanchez 1982]
KM in Penicillium italicum: for Laminarin (value in mg/ml) [Sanchez 1982]
Specific activity in Penicillium italicum: 10.5 µmol/min/mg [Sanchez 1982]
Source tissue in Penicillium italicum: cell culture (from derepressed mycelia) [Sanchez 1982]
Post-translational modification in Penicillium italicum: glycoprotein [Sanchez 1982]
Subunits in Penicillium italicum: monomer (1 * 65000-68000, SDS-PAGE, gel filtration) [Sanchez 1982]
Molecular weight in Penicillium italicum: 65000-68000 Da (SDS-PAGE, gel filtration) [Sanchez 1982]
pH optimum in Penicillium italicum: 6 [Sanchez 1982]
Temperature optimum in Penicillium italicum: 50 °C [Sanchez 1982]
pH stability in Penicillium italicum: 5 (65-70% retaining activity) [Sanchez 1982]; 7 (65-70% retaining activity) [Sanchez 1982]
Thermal stability in Penicillium italicum: 60 °C (sharp reduction of activity) [Sanchez 1982]; 70 °C (complete inactivation) [Sanchez 1982]
Purification in Penicillium italicum: to homogeneity, 3step chromatography, isoelectric focusing [Sanchez 1982]
Substrates and products in Alternaria tenuissima: beta-glucan + H2O -> ? (from yeast) [Jirku 1980]; beta-glucan + H2O -> ? (beta-glucanases I and II differ in substrate affinity according to the degree of its polymerization, complete degradation of yeast glucan is determined by synergistic activities of more than one beta-glucanase) [Jirku 1980]; laminarin + H2O -> D-glucose + ? [Jirku 1980]
Inhibitors (-) in Alternaria tenuissima: 4-chloromercuribenzoate (strong inhibition at 1 mM) [Jirku 1980]; Ca2+ (slight inhibition at 1 mM) [Jirku 1980]; Cu2+ (43% inhibition at 1 mM) [Jirku 1980]; EDTA (nearly complete inhibition at 1 mM) [Jirku 1980]; Fe2+ (strong inhibition at 1 mM) [Jirku 1980]; hexadecyltrimethylammonium bromide (strong inhibition at 1 mM) [Jirku 1980]; Hg2+ (marked inhibition at 1 mM) [Jirku 1980]; Mg2+ (slight inhibition at 1 mM) [Jirku 1980]; Mn2+ (72% inhibition at 1 mM) [Jirku 1980]; SDS (52% inhibition at 1 mM) [Jirku 1980]; Sodium 7-deoxycholate (38% inhibition at 1 mM) [Jirku 1980]
Specific activity in Alternaria tenuissima: 2150 µmol/min/mg [Jirku 1980]
Localisation in Alternaria tenuissima: extracellular [Jirku 1980]
Source tissue in Alternaria tenuissima: culture filtrate [Jirku 1980]
pH optimum in Alternaria tenuissima: 7 [Jirku 1980]
Temperature optimum in Alternaria tenuissima: 30 °C [Jirku 1980]
Purification in Alternaria tenuissima: to homogeneity, affinity chromatography [Jirku 1980]
Function in Triticum aestivum: physiological function (role of beta-1,3-glucanase in the resistance response of wheat to stripe rust pathogen Puccinia striiformis f. sp. tritici) [Liu 2010]
Expression in Triticum aestivum: up-regulated (induction of TaGlu by phytohormones salicylic acid, methyl jasmonate, and ethepon. Infection with the stripe rust pathogen Puccinia striiformis f. sp. tritici induces the enzyme in wheat) [Liu 2010]
Source tissue in Triticum aestivum: leaf [Liu 2010]; seedling [Liu 2010]
Subunits in Triticum aestivum: x * 32550, sequence calculation [Liu 2010]
Molecular weight in Triticum aestivum: 32980 Da (calculated from sequence of cDNA) [Higa-Nishiyama 2006]; 32550 Da (x * 32550, sequence calculation) [Liu 2010]
pI in Triticum aestivum: 4.45 (isoelectric focusing) [Higa-Nishiyama 2006]; 8.53 (sequence calculation) [Liu 2010]
Cloning in Triticum aestivum: gene TaGlu, DNA and amino acid sequence determination and analysis, quantitative real-time PCR expression analysis, and phylogenetic analysis and tree, overview. Expression of His-tagged enzyme in Escherichia coli strain BL21(DE3) [Liu 2010]
Purification in Triticum aestivum: recombinant His-tagged enzyme in Escherichia coli strain BL21(DE3) by nickel affinity chromatography [Liu 2010]
Substrates and products in Lentinula edodes: carboxymethyl curdlan + H2O -> ? (13.7% of the activity with laminarin) [Sakamoto 2011]; carboxymethyl pachyman + H2O -> ? (9.1% of the activity with laminarin) [Sakamoto 2011]; curdlan + H2O -> ? (9.1% of the activity with laminarin) [Sakamoto 2011]; laminarin + H2O -> D-glucose + laminarioligosaccharides (endolytic depolymerization of glucans composed of beta-1,3-linked main chains) [Sakamoto 2011]; lentinan + H2O -> ? (4.4% of the activity with laminarin) [Sakamoto 2011]; no substrate: beta-1,3-1,4-glucans such as barley glucan or lichenan, or beta-1,6 glucans such as pustulan [Sakamoto 2011]; pachyman + H2O -> ? (14.9% of the activity with laminarin) [Sakamoto 2011]
kcat in Lentinula edodes: 0.84 s-1 for Laminarin (pH 4.2, 37°C) [Sakamoto 2011]
Specific activity in Lentinula edodes: 1.85 µmol/min/mg (pH 4.2, 37°C) [Sakamoto 2011]
Source tissue in Lentinula edodes: fruit body [Sakamoto 2011]
Subunits in Lentinula edodes: x * 25000, SDS-PAGE, x * 26000, calculated [Sakamoto 2011]
Molecular weight in Lentinula edodes: 25000 Da (x * 25000, SDS-PAGE, x * 26000, calculated) [Sakamoto 2011]; 26000 Da (x * 25000, SDS-PAGE, x * 26000, calculated) [Sakamoto 2011]
pH optimum in Lentinula edodes: 4 [Sakamoto 2011]
Temperature optimum in Lentinula edodes: 50 °C [Sakamoto 2011]
pI in Lentinula edodes: 3.9 (isoelectric focusing) [Sakamoto 2011]
pH stability in Lentinula edodes: 3-9 (4°C, stable for 20 h) [Sakamoto 2011]
Thermal stability in Lentinula edodes: 60 °C (30 min, complete inactivation) [Sakamoto 2011]
Cloning in Lentinula edodes: expression in Pichia pastoris [Sakamoto 2011]
Purification in Lentinula edodes: from fruiting body [Sakamoto 2011]
Substrates and products in Laceyella putida: curdlan + H2O -> laminaribiose + laminaritriose (100% activity) [Kobayashi 2016]; laminarin + H2O -> ? (47.6% activity compared to curdlan) [Kobayashi 2016]; no activity with xylan, colloidal chitin, carboxymethylcellulose, polygalacturonic acid, and pectin [Kobayashi 2016]; pachyman + H2O -> ? (most favored substrate, 223% activity compared to curdlan) [Kobayashi 2016]
Inhibitors (-) in Laceyella putida: 2-Hydroxy-5-nitrobenzylbromide (47% inhibition at 5 mM) [Kobayashi 2016]; Hg2+ (39% inhibition at 1 mM) [Kobayashi 2016]; monoiodoacetate (34% inhibition at 5 mM) [Kobayashi 2016]; Pd2+ (23% inhibition at 1 mM) [Kobayashi 2016]
Expression in Laceyella putida: up-regulated (enzyme expression is induced by N-acetylglucosamine) [Kobayashi 2016]
Subunits in Laceyella putida: x * 36000, SDS-PAGE [Kobayashi 2016]; x * 39836, calculated from amino acid sequence [Kobayashi 2016]
pH optimum in Laceyella putida: 4.2 [Kobayashi 2016]
pH range in Laceyella putida: 3-7 (the enzyme shows more than 60% activity between pH 3.0 and 7.0 and does not work well at pH 8.0 or above) [Kobayashi 2016]
Temperature optimum in Laceyella putida: 80 °C [Kobayashi 2016]
Temperature range in Laceyella putida: 40-80 °C (the enzyme activity is drastically elevated above 40°C and reaches the maximum level at 80°C in 100 mM glycine-HCl buffer (pH 4.2)) [Kobayashi 2016]
pI in Laceyella putida: 5 (isoelectric focusing) [Kobayashi 2016]
pH stability in Laceyella putida: 2.4-8.7 (when the enzyme is incubated at 40°C for 30 min, the enzyme is stable over the pH range of 2.4 to 8.7) [Kobayashi 2016]
Thermal stability in Laceyella putida: 30-75 °C (the enzyme is stable during 30 min incubation from 30 to 75°C, where the maximal residual activity is 35 to 45% of the original activity) [Kobayashi 2016]
Purification in Laceyella putida: DEAE-Toyopearl column chromatography, butyl-Toyopearl column chromatography, and phenyl-Toyopearl column chromatography [Kobayashi 2016]
Natural substrates and products in Haliotis discus hannai: laminarin + H2O -> laminaribiose + beta-D-glucose [Kumagai 2009]; laminarioligosaccharide + H2O -> laminaribiose + beta-D-glucose (substrate specificities and products, overview) [Kumagai 2009]
Substrates and products in Haliotis discus hannai: laminarioligosaccharide + H2O -> laminaribiose + beta-D-glucose [Kumagai 2009]; HdLam33 possesses transglycosylation activity splitting glycoside linkage in a retaining manner, overview. It also shows activity of EC 3.2.1.6, endo-1,3(4)-beta-glucanase [Kumagai 2009]
Specific activity in Haliotis discus hannai: 68 µmol/min/mg (purified enzyme) [Kumagai 2009]
Localisation in Haliotis discus hannai: extracellular [Kumagai 2009]
Source tissue in Haliotis discus hannai: digestive juice [Kumagai 2009]
Subunits in Haliotis discus hannai: x * 33000, HdLam33, SDS-PAGE, x * 36866, Hdlam33, sequence calculation [Kumagai 2009]
Molecular weight in Haliotis discus hannai: 33000 Da (x * 33000, HdLam33, SDS-PAGE, x * 36866, Hdlam33, sequence calculation) [Kumagai 2009]; 36866 Da (x * 33000, HdLam33, SDS-PAGE, x * 36866, Hdlam33, sequence calculation) [Kumagai 2009]
pH optimum in Haliotis discus hannai: 6 [Kumagai 2009]
pH range in Haliotis discus hannai: 4-9.5 [Kumagai 2009]
Temperature optimum in Haliotis discus hannai: 50 °C [Kumagai 2009]
Temperature range in Haliotis discus hannai: 40-70 °C [Kumagai 2009]
Cloning in Haliotis discus hannai: HdLam33, DNA and amino acid sequence determination and analysis [Kumagai 2009]
Purification in Haliotis discus hannai: native HdLam33 340fold from digestive fluid by ammonium sulfate fractionation, hydrophobic interaction and cation exchange chromatography, and gel filtration [Kumagai 2009]
Substrates and products in Thermotoga petrophila: beta-D-glucan + H2O -> ? [Cota 2011]; laminarin + H2O -> D-glucose + laminaribiose + laminaritriose (product: major products, enzyme most frequently attacks the bond between the 3rd and 4th residue from the non-reducing end) [Cota 2011]; lichenan + H2O -> ? [Cota 2011]; specific cleavage of internal beta-1,3-bonds. No substrate: avicel, carboxymethyl cellulose and cellopentaose, xylan, arabinan and manan containing polysaccharides [Cota 2011]
KM in Thermotoga petrophila: Km value for laminarin is 3.3 mg/ml [Cota 2011]
kcat in Thermotoga petrophila: 680.3 s-1 for Laminarin (pH 6.0, 91°C) [Cota 2011]
Specific activity in Thermotoga petrophila: 21.4 µmol/min/mg (substrate lichenan, pH 6.0, 91°C) [Cota 2011]; 41.55 µmol/min/mg (substrate beta-glucan, pH 6.0, 91°C) [Cota 2011]; 48.1 µmol/min/mg (substrate laminarin, pH 6.0, 91°C) [Cota 2011]
pH optimum in Thermotoga petrophila: 6.2 [Cota 2011]
pH range in Thermotoga petrophila: 5-7 (more than 80% of maximum activity) [Cota 2011]
Temperature optimum in Thermotoga petrophila: 91 °C [Cota 2011]
Temperature range in Thermotoga petrophila: 78 °C (pH 6.0, 82% of maximum activity) [Cota 2011]; 95 °C (pH 6.0, 86% of maximum activity) [Cota 2011]
Thermal stability in Thermotoga petrophila: 70 °C (stable) [Cota 2011]; 80 °C (16 h, 60% residual activity) [Cota 2011]; 90 °C (half-life 577 min) [Cota 2011]; 95 °C (half-life 126 min) [Cota 2011]
Crystal structure in Thermotoga petrophila: small angle X-ray scattering data and homology modeling. Enzyme displays a multi-domain structural architecture of a V-shape envelope with a catalytic domain flanked by two carbohydrate-binding modules [Cota 2011]
Substrates and products in Secale cereale: 3-O-beta-D-Glc-D-Glc-D-Glc + H2O -> ? (smallest substrate, products are smaller oligosaccharides and glucose) [Balance 1978]; 3-O-beta-D-Glc-D-Glc-D-Glc + H2O -> ? (laminaritriose) [Balance 1978]; 3-O-beta-D-Glc-D-Glc-D-Glc-D-Glc + H2O -> ? (products are smaller oligosaccharides and glucose) [Balance 1978]; 3-O-beta-D-Glc-D-Glc-D-Glc-D-Glc + H2O -> ? (laminaritetraose) [Balance 1978]; laminarin + H2O -> D-glucose + ? (preferred substrate) [Balance 1978]; O-carboxymethyl-pachyman + H2O -> ? (preferred substrate) [Balance 1978]
Metals and ions in Secale cereale: Ca2+ (nearly 3fold activation at 5 mM) [Balance 1978]; Mg2+ (3.5fold activation at 5 mM) [Balance 1978]; Na+ (slight activation at 5 mM) [Balance 1978]
Activators (+) in Secale cereale: bovine serum albumin (marked stimulation dependent on buffer concentration, especially at low concentration) [Balance 1978]
KM in Secale cereale: for Laminarin (value in mg/ml) [Balance 1978]; for Laminarin (0.25) [Balance 1978]
Source tissue in Secale cereale: seed (germinating grain) [Balance 1978]
Molecular weight in Secale cereale: 24300 Da (gel filtration) [Balance 1978]
pH optimum in Secale cereale: 5 (hydrolysis of laminarin) [Balance 1978]; 5.7 (hydrolysis of CM-pachyman) [Balance 1978]
Temperature optimum in Secale cereale: 45 °C [Balance 1978]
Thermal stability in Secale cereale: 45 °C (maximum heat stability) [Balance 1978]
Purification in Secale cereale: partial [Balance 1978]
Natural substrates and products in Niallia circulans: cell wall glucan + H2O -> reducing sugar + ? [Rombouts 1976]
Substrates and products in Niallia circulans: 3-O-beta-D-Glc-D-Glc-D-Glc + H2O -> ? (releases laminaribiose and glucose) [Rombouts 1976]; 3-O-beta-D-Glc-D-Glc-D-Glc + H2O -> ? (laminaritriose) [Rombouts 1976]; beta-glucan + H2O -> ? (from yeast) [Rombouts 1976]; beta-glucan + H2O -> ? (from oat) [Rombouts 1976]; laminarin + H2O -> D-glucose + ? (end-products are laminarihexaose to laminaritriose, some glucose and little gentiobiose for lytic beta-(1-3)-glucanase I) [Rombouts 1976]; pachyman + H2O -> ? [Rombouts 1976]; periodate-oxidized laminarin + H2O -> ? [Rombouts 1976]
KM in Niallia circulans: for Laminarin (value in mg/ml) [Rombouts 1976]; for Laminarin (1.05 lytic beta-(1-3)-glucanase I) [Rombouts 1976]
Specific activity in Niallia circulans: 4.1 µmol/min/mg (lytic beta-(1-3)-glucanase I) [Rombouts 1976]
Localisation in Niallia circulans: extracellular [Rombouts 1976]
Source tissue in Niallia circulans: culture filtrate (induction of enzyme synthesis by glucan culture medium) [Rombouts 1976]
Molecular weight in Niallia circulans: 40000 Da (SDS-PAGE, gel filtration) [Rombouts 1976]
pH optimum in Niallia circulans: 5.5 [Rombouts 1976]
Storage in Niallia circulans: -25°C, 2 mM sodium succinate, pH 6.0, two months [Rombouts 1976]
Purification in Niallia circulans: to homogeneity by absortion chromatography for lytic beta-(1-3)-glucanase I, partial for lytic beta-(1-3)-glucanase II [Rombouts 1976]
Substrates and products in Euglena gracilis: alkaline-treated paramylon + H2O -> ? (78.6% of the activity with laminarin) [Takeda 2015]; laminarin + H2O -> D-glucose + laminaribiose + laminaritriose [Takeda 2015]; enzyme additionally catalyzes a transglycosylation reaction by which reaction products with a higher molecular weight than the supplied substrates are initially generated. Ultimately the substrates are degraded into glucose, laminaribiose and laminaritriose [Takeda 2015]; paramylon + H2O -> ? (23.4% of the activity with laminarin; product: the enzyme effectively produces soluble beta-1,3-glucans from alkaline-treated Euglena freeze-dried powder containing paramylon) [Takeda 2015]
Inhibitors (-) in Euglena gracilis: Co2+ (1 mM, 40-50% inhibition) [Takeda 2015]; Cu2+ (1 mM, 40-50% inhibition) [Takeda 2015]; Fe2+ (1 mM, 40-50% inhibition) [Takeda 2015]; Mn2+ (1 mM, 40-50% inhibition) [Takeda 2015]; not inhibitory: NaCl up to 100 mM, or 1 mM MgCl2, KCl, CaCl2 and ZnSO4 [Takeda 2015]; Ni2+ (1 mM, 85% inhibition) [Takeda 2015]
KM in Euglena gracilis: for Laminarin (Km value 0.21 mg/ml, pH 5.0, 50°C) [Takeda 2015]
Post-translational modification in Euglena gracilis: proteolytic modification (sequence contains a putative signal peptide consisting of 16 amino acids) [Takeda 2015]
Subunits in Euglena gracilis: x * 40000, SDS-PAGE and calculated [Takeda 2015]
Molecular weight in Euglena gracilis: 40000 Da [Takeda 2015]
pH optimum in Euglena gracilis: 4-5.5 [Takeda 2015]
Temperature optimum in Euglena gracilis: 60 °C [Takeda 2015]
pI in Euglena gracilis: 4.3 (calculated) [Takeda 2015]
Cloning in Euglena gracilis: expression in Aspergillus oryzae [Takeda 2015]

Enzyme: EC 3.2.1.39: glucan endo-1,3-beta-D-glucosidase.
Protein in Nicotiana tabacum: studied in [Shinshi 1983, Kato 1973]; cv. Xanthi nc. [Riviere 2008]
Names used in Nicotiana tabacum: beta-1,3-glucanase [Riviere 2008]
Protein in Acetivibrio thermocellus: studied in [Schwarz 1985]; licA (Q59328) (licA (Q59328): strain DSM 1237, induction of enzyme by glucans containing 1-3-linkages; licA (Q59328): induction of enzyme by glucans containing 1-3-linkages) [Fuchs 2003]
Names used in Acetivibrio thermocellus: beta-1,3-endoglucanase [Schwarz 1985]; Lic16A [Fuchs 2003]
Protein in Bacillus sp. (in: Bacteria): enzyme synthesis induced in pachyman-containing medium [Nogi 1990]; alkalophilic strain K-12-5 [Horikoshi 1973]
Protein in Aspergillus versicolor: studied in [Jirku 1980]
Names used in Aspergillus versicolor: beta-1,3-glucanase I [Jirku 1980]
Protein in Anadara broughtonii: studied in [Li 2019]
Names used in Anadara broughtonii: beta-1,3-glucanase [Li 2019]
Protein in Penicillium italicum: studied in [Sanchez 1982]
Names used in Penicillium italicum: 1,3-beta-glucanase I [Sanchez 1982]
Protein in Alternaria tenuissima: studied in [Jirku 1980]
Names used in Alternaria tenuissima: beta-1,3-glucanase II [Jirku 1980]
Protein in Triticum aestivum: LOC100037607 (Q1ERF7), TaGlb2e (Q1ERF8), Q1ERF9, LOC780695 (Q1ERG0), Q1ERG1, LOC780694 (Q1ERG2) (amino acid sequence; cultivar Norin 61; LOC100037607 (Q1ERF7): Glb2f; cultivar Norin 61; TaGlb2e (Q1ERF8): Glb2e; cultivar Norin 61; Q1ERF9: Glb2d; cultivar Norin 61; LOC780695 (Q1ERG0): Glb2c; cultivar Norin 61; Q1ERG1: Glb2b; cultivar Norin 61; LOC780694 (Q1ERG2): Glb2a; cultivar Norin 61) [Higa-Nishiyama 2006]; O82716 (cv. Suwon 11, gene TaGlu) [Liu 2010]
Names used in Triticum aestivum: endo-1,3-beta-glucanase [Higa-Nishiyama 2006]; Gbl2a [Higa-Nishiyama 2006]; Gbl2b [Higa-Nishiyama 2006]; Gbl2c [Higa-Nishiyama 2006]; Gbl2d [Higa-Nishiyama 2006]; Gbl2e [Higa-Nishiyama 2006]; Gbl2f [Higa-Nishiyama 2006]; Gbl3 [Higa-Nishiyama 2006]; beta-1,3-glucanase [Liu 2010]
Protein in Lentinula edodes: glu1 (G9M5R4) (Glu1 does not belong to existing GH families containing EC 3.2.1.39 glucanases) [Sakamoto 2011]
Names used in Lentinula edodes: Glu1 [Sakamoto 2011]
Protein in Laceyella putida: A0A0P0UPC6 [Kobayashi 2016]
Names used in Laceyella putida: beta-1,3 glucanase [Kobayashi 2016]; GluA [Kobayashi 2016]
Protein in Haliotis discus hannai: C6L684 (Pacific abalone) [Kumagai 2009]
Names used in Haliotis discus hannai: beta-1,3-glucanase [Kumagai 2009]; endo-1,3;4-beta-glucanase [Kumagai 2009]; HdLam33 [Kumagai 2009]; the enzyme belongs to the glycoside hydrolase family 16 [Kumagai 2009]
Protein in Thermotoga petrophila: Tpet_0899 (A5IL44) (member of glycosyl hydrolase family 16) [Cota 2011]
Names used in Thermotoga petrophila: LAM [Cota 2011]
Protein in Secale cereale: studied in [Balance 1978]
Protein in Niallia circulans: studied in [Rombouts 1976]
Names used in Niallia circulans: lytic beta-(1-3)-glucanase I [Rombouts 1976]; lytic beta-(1-3)-glucanase II [Rombouts 1976]
Protein in Euglena gracilis: studied in [Takeda 2015]
Names used in Euglena gracilis: Cel17A [Takeda 2015]

References:
[Nogi 1990] Nogi, Y.; Horikoshi, K. A thermostable alkaline beta-1,3-glucanase produced by alkalophilic Bacillus sp. AG-430 (1990), Appl. Microbiol. Biotechnol., 32, 704-707.
[Schwarz 1985] Schwarz, W.; Bronnenmeier, K.; Staudenbauer, W.L. Molecular cloning of Clostridium thermocellum genes involved in beta-glucan degradation in bacteriophage lambda (1985), Biotechnol. Lett., 7, 859-864.
[Shinshi 1983] Shinshi, H.; Kato, K. Physical and chemical properties of 1,3-beta-glucanase from cultured tobacco cells (1983), Agric. Biol. Chem., 47, 1455-1460.
[Sanchez 1982] Sanchez, M.; Nombela, C.; Villanueva, J.R.; Santos, T. Purification and partial characterization of a developmentally regulated 1,3-beta-glucanase from Penicillium italicum (1982), J. Gen. Microbiol., 128, 2047-2053.
[Jirku 1980] Jirku, V.; Kraxnerova, B.; Krumphanzl, V. The extracellular system of beta-1,3-glucanases of Alternaria tenuissima and Aspergillus vesicolor (1980), Folia Microbiol. (Praha), 25, 34-31.
[Balance 1978] Balance, G.M.; Manners, D.J. Partial purification and properties of an endo-1,3-beta-D-glucanase from germinated rye (1978), Phytochemistry, 17, 1539-1543.
[Rombouts 1976] Rombouts, F.M.; Phaff, H.J. Lysis of yeast cell walls (1976), Eur. J. Biochem., 63, 121-130.
[Horikoshi 1973] Horikoshi, K.; Atsukawa, Y. beta-1,3-Glucanase produced by alkalophilic bacteria Bacillus No. K-12-5 (1973), Agric. Biol. Chem., 37, 1449-1456.
[Kato 1973] Kato, K.; Yamada, A.; Noguchi, M. Purification and some properties of beta-1,3-glucanase of suspension-cultured tobacco cells (1973), Agric. Biol. Chem., 37, 1269-1275.
[Fuchs 2003] Fuchs, K.P.; Zverlov, V.V.; Velikodvorskaya, G.A.; Lottspeich, F.; Schwarz, W.H. Lic16A of Clostridium thermocellum, a non-cellulosomal, highly complex endo-beta-1,3-glucanase bound to the outer cell surface (2003), Microbiology, 149, 1021-1031.
[Higa-Nishiyama 2006] Higa-Nishiyama, A.; Ohsato, S.; Banno, S.; Woo, S.H.; Fujimura, M.; Yamaguchi, I.; Kimura, M. Cloning and characterization of six highly similar endo-1,3-beta-glucanase genes in hexaploid wheat (2006), Plant Physiol. Biochem., 44, 666-673.
[Riviere 2008] Riviere, M.P.; Marais, A.; Ponchet, M.; Willats, W.; Galiana, E. Silencing of acidic pathogenesis-related PR-1 genes increases extracellular beta-(1-3)-glucanase activity at the onset of tobacco defence reactions (2008), J. Exp. Bot., 59, 1225-1239.
[Kumagai 2009] Kumagai, Y.; Ojima, T. Enzymatic properties and the primary structure of a beta-1,3-glucanase from the digestive fluid of the Pacific abalone Haliotis discus hannai (2009), Comp. Biochem. Physiol. B, 154, 113-120.
[Liu 2010] Liu, B.; Xue, X.; Cui, S.; Zhang, X.; Han, Q.; Zhu, L.; Liang, X.; Wang, X.; Huang, L.; Chen, X.; Kang, Z. Cloning and characterization of a wheat beta-1,3-glucanase gene induced by the stripe rust pathogen Puccinia striiformis f. sp. tritici (2010), Mol. Biol. Rep., 37, 1045-1052.
[Sakamoto 2011] Sakamoto, Y.; Nakade, K.; Konno, N. An endo-{beta}-1,3-glucanase, GLU1, from Lentinula edodes fruiting body belongs to a new glycoside hydrolase family (2011), Appl. Environ. Microbiol., 77, 8350-8354.
[Cota 2011] Cota, J.; Alvarez, T.M.; Citadini, A.P.; Santos, C.R.; de Oliveira Neto, M.; Oliveira, R.R.; Pastore, G.M.; Ruller, R.; Prade, R.A.; Murakami, M.T.; Squina, F.M. Mode of operation and low-resolution structure of a multi-domain and hyperthermophilic endo-beta-1,3-glucanase from Thermotoga petrophila (2011), Biochem. Biophys. Res. Commun., 406, 590-594.
[Takeda 2015] Takeda, T.; Nakano, Y.; Takahashi, M.; Konno, N.; Sakamoto, Y.; Arashida, R.; Marukawa, Y.; Yoshida, E.; Ishikawa, T.; Suzuki, K. Identification and enzymatic characterization of an endo-1,3-beta-glucanase from Euglena gracilis (2015), Phytochemistry, 116, 21-27.
[Kobayashi 2016] Kobayashi, T.; Uchimura, K.; Kubota, T.; Nunoura, T.; Deguchi, S. Biochemical and genetic characterization of beta-1,3 glucanase from a deep subseafloor Laceyella putida (2016), Appl. Microbiol. Biotechnol., 100, 203-214 .
[Li 2019] Li, C.; Wen, Y.; He, Y.; Zhu, J.; Yin, X.; Yang, J.; Zhang, L.; Song, L.; Xia, X.; Yu, R. Purification and characterization of a novel beta-1,3-glucanase from Arca inflata and its immune-enhancing effects (2019), Food Chem., 290, 1-9 .